Reaction: dichlorocarbene = carbon monoxide(1+) + 2 chloride
Not balanced or not checked.

The same reaction in each source database:
- ModelSEED: dichlorocarbene = 2 Cl- + CO

Names: RXN-8407; reac_1093

Source identifiers: ModelSEED rxn30962
MetaNetX MNXR179537
